Automatic matches of the figure's words to Homo sapiens gene names (unchecked): ABCA1, ESR1, LDLR, CD36, ACAT1, ABCG1, IL1B

Caption: Mechanism of foam cell formation. LDL is taken up inside the cell via the low density lipoprotein receptor (LDLR). Digestion of the cholesterol esters (CE) in LDL inside the lysosome releases free cholesterol (FC) which undergoes efflux via ATP-binding cassette transporter (ABC) A1 or ABCG1, or enter the endoplasmic reticulum (ER) where they are esterified to form lipid droplets by acyl CoA acetyl transferase 1 (ACAT-1) FC could also cause persistent stress to the ER which ultimately results in excess nuclear factor kappa B (NFkB) signaling and apoptosis. Excess FC inside the cells can also result in the formation of cholesterol crystals (CC) causing toll-like receptor (TLR) activation and downstream signaling events. OxLDL is taken up via scavenger receptors such as CD36, scavenger receptor B1 (SRB1) and LOX1, and induces ROS generation and cytokine secretion. Components of oxLDL are ligands for the peroxisome proliferator activated receptor gamma (PPARγ) which increases the intake of more OxLDL via upregulation of CD36. Activation of PPARγ triggers liver X receptor signaling which facilitates lipid efflux via upregulation of ABCAI, blocking of this pathway along with accumulation of OxLDL/FC results in the macrophage transforming into a foam cell. Mycobacteria entering the cell via the cell surface receptors are taken up by phagosomes and associate with lipid droplets and assimilate them facilitating their survival in the host cell whose lipid metabolism is further impacted by the mycobacteria.
Paper: Advances in Cardiovascular Disease Lipid Research Can Provide Novel Insights Into Mycobacterial Pathogenesis. Shyamala Thirunavukkarasu, et al. Front Cell Infect Microbiol. 2019;9:116. PMC6482252, Figure 1
Pathway figure: Mechanism of foam cell formation
